# SLIT-ROBO signaling in neuron
KEGG network element N01942, Homo sapiens
Type: Reference

## Definition
SLIT1/2 == ROBO1/2 -> (SRGAP,ABL1,AKT)

## Steps
(1) SLIT1/2 (SLIT1, SLIT2) forms a complex with ROBO1/2 (ROBO1, ROBO2).
(2) ROBO1/2 activates (SRGAP,ABL1,AKT) (((SRGAP1, SRGAP2, SRGAP3, ARHGAP4), ABL1, (AKT1, AKT2, AKT3))).

## Genes
  SLIT1; slit guidance ligand 1 (GeneID 6585)
  SLIT2; slit guidance ligand 2 (GeneID 9353)
  ROBO1; roundabout guidance receptor 1 (GeneID 6091)
  ROBO2; roundabout guidance receptor 2 (GeneID 6092)
  SRGAP1; SLIT-ROBO Rho GTPase activating protein 1 (GeneID 57522)
  SRGAP2; SLIT-ROBO Rho GTPase activating protein 2 (GeneID 23380)
  SRGAP3; SLIT-ROBO Rho GTPase activating protein 3 (GeneID 9901)
  ARHGAP4; Rho GTPase activating protein 4 (GeneID 393)
  ABL1; ABL proto-oncogene 1, non-receptor tyrosine kinase (GeneID 25)
  AKT1; AKT serine/threonine kinase 1 (GeneID 207)
  AKT2; AKT serine/threonine kinase 2 (GeneID 208)
  AKT3; AKT serine/threonine kinase 3 (GeneID 10000)

## Network maps
  IgSF CAM signaling (nt06546)

## Pathways
  IGSF CAM signaling (hsa04517)

## References
  Bisiak F and McCarthy AA. Structure and Function of Roundabout Receptors. Subcell Biochem 93:291-319 (2019) doi:10.1007/978-3-030-28151-9_9
  Tong M et al. The Role of the Slit/Robo Signaling Pathway. J Cancer 10:2694-2705 (2019) doi:10.7150/jca.31877
  Ballard MS and Hinck L. A roundabout way to cancer. Adv Cancer Res 114:187-235 (2012) doi:10.1016/B978-0-12-386503-8.00005-3
  Blockus H and Chedotal A. Slit-Robo signaling. Development 143:3037-44 (2016) doi:10.1242/dev.132829
